# Mecr, mitochondrial trans-2-enoyl-CoA reductase (Mus musculus)

Lipid-related gene in the LIPID MAPS Proteome Database (LMP000239). Gene ID 26922. UniProt Q9DCS3.

Synonyms: AI195831; Nrbf1
Alternate names: trans-2-enoyl-CoA reductase, mitochondrial; nuclear receptor binding factor 1
Map Location: 4 D2.3 4
EC Number: 1.3.1.38
Catalytic Activity: Acyl-CoA + NADP(+) = trans-2,3-dehydroacyl-CoA + NADPH.
Function: Oxidoreductase with a preference for short and medium chain substrates, including trans-2-hexenoyl-CoA (C6), trans-2- decenoyl-CoA (C10), and trans-2-hexadecenoyl-CoA (C16). May play a role in mitochondrial fatty acid synthesis (By similarity). {ECO:0000250}.
Similarity: Belongs to the zinc-containing alcohol dehydrogenase family. Quinone oxidoreductase subfamily. {ECO:0000305}.
Subcellular Location: Mitochondrion {ECO:0000250}.
Subunit: Homodimer. {ECO:0000250}.
KEGG pathways: Fatty acid elongation; Fatty acid metabolism
GO function: ligand-dependent nuclear receptor binding (ISO); trans-2-enoyl-CoA reductase (NADPH) activity (IEA); zinc ion binding (IEA)
GO process: fatty acid biosynthetic process (IEA)
GO component: cytosol (ISO); mitochondrion (IDA); nucleus (ISO)
Domains: Alcohol dehydrogenase GroES-like; Alcohol dehydrogenase superfamily, zinc-type; Alcohol dehydrogenase, C-terminal; GroES (chaperonin 10)-like; NAD(P)-binding domain